Ortholog: tubulin polyglutamylase complex subunit 1
KEGG ortholog K16581
Symbol: TPGS1

Functional classification:
KEGG Orthology (KO) > Brite Hierarchies > Protein families: signaling and cellular processes > Cilium and associated proteins
KEGG Orthology (KO) > Brite Hierarchies > Protein families: signaling and cellular processes > Cytoskeleton proteins
Cilium and associated proteins > Primary cilia and associated proteins > Tubulin polyglutamylase and associated proteins
Cytoskeleton proteins > Eukaryotic cytoskeleton proteins > Microtubules > Tubulin-binding proteins > Tubulin modification proteins > Tubulin polyglutamylase complex components

Genes in model organisms:
Homo sapiens (human): TPGS1
Mus musculus (house mouse): Tpgs1
Rattus norvegicus (rat): Tpgs1
Danio rerio (zebrafish): tpgs1

References:
Regnard C et al. Characterisation of PGs1, a subunit of a protein complex co-purifying with tubulin polyglutamylase. J Cell Sci 116:4181-90 (2003) doi:10.1242/jcs.00743
